CAK
Saccharomyces cerevisiae, iPTMnet

Note: the organism is that of the substrates

Substrates (phosphorylation sites) (2):
- KIN28 (TFIIH complex serine/threonine-protein kinase subunit KIN28): T162 (UniProt); PMID 10373527
- SGV1 (cyclin-dependent serine/threonine protein kinase SGV1): T240 (UniProt); PMID 12215532
